RHEA:57248: N(2)-(1-hydroxy-2-oxoethyl)-dGTP + H2O = dGTP + glycolate + H(+)

Left side:
- N(2)-(1-hydroxy-2-oxoethyl)-dGTP [N2-(1-hydroxy-2-oxoethyl)-dGTP(4−)]: CHEBI:141572; formula C12H14N5O15P3, charge -4; SMILES O=CC(O)Nc1nc2c(ncn2[C@H]2C[C@H](O)[C@@H](COP(=O)([O-])OP(=O)([O-])OP(=O)([O-])[O-])O2)c(=O)[nH]1
- H2O [water]: CHEBI:15377; formula H2O, charge 0; SMILES O
Right side:
- dGTP [dGTP(4−)]: CHEBI:61429; formula C10H12N5O13P3, charge -4; SMILES Nc1nc2c(ncn2[C@H]2C[C@H](O)[C@@H](COP(=O)([O-])OP(=O)([O-])OP(=O)([O-])[O-])O2)c(=O)[nH]1
- glycolate: CHEBI:29805; formula C2H3O3, charge -1; SMILES O=C([O-])CO
- H(+) [hydron]: CHEBI:15378; formula H, charge 1; SMILES [H+]
Reaction SMILES (left to right): [H]C(=O)C(O)N/C1=N/C2=C(N=CN2[C@H]2C[C@H](O)[C@@H](COP(=O)([O-])OP(=O)([O-])OP(=O)([O-])[O-])O2)C(=O)N1.[H]O[H]>>N/C1=N/C2=C(N=CN2[C@H]2C[C@H](O)[C@@H](COP(=O)([O-])OP(=O)([O-])OP(=O)([O-])[O-])O2)C(=O)N1.O=C([O-])CO.[H+]
Status: approved, chemically balanced.

Enzymes curated in Swiss-Prot (52 proteins, 50 organisms):
- Bos taurus (Bovine): PARK7, Parkinson disease protein 7 homolog (Q5E946; by similarity)
- Chlorocebus aethiops (Green monkey) (Cercopithecus aethiops): PARK7, Parkinson disease protein 7 homolog (Q95LI9; by similarity)
- Danio rerio (Zebrafish) (Brachydanio rerio): park7, Parkinson disease protein 7 homolog (Q5XJ36; by similarity)
- Escherichia coli (strain 55989 / EAEC): hchA, Protein/nucleic acid deglycase HchA (B7L8Y4; by sequence model)
- Escherichia coli (strain ATCC 8739 / DSM 1576 / NBRC 3972 / NCIMB 8545 / WDCM 00012 / Crooks): hchA, Protein/nucleic acid deglycase HchA (B1IZU5; by sequence model)
- Escherichia coli (strain K12 / DH10B): hchA, Protein/nucleic acid deglycase HchA (B1X6B7; by sequence model)
- Escherichia coli (strain K12 / MC4100 / BW2952): hchA, Protein/nucleic acid deglycase HchA (C4ZQN7; by sequence model)
- Escherichia coli (strain K12): hchA, Protein/nucleic acid deglycase 1 (P31658; curator inference; PMID:28596309); yhbO, Protein/nucleic acid deglycase 2 (P45470; curator inference; PMID:28596309); yajL, Protein/nucleic acid deglycase 3 (Q46948; curator inference; PMID:28596309)
- Escherichia coli (strain SE11): hchA, Protein/nucleic acid deglycase HchA (B6I112; by sequence model)
- Escherichia coli (strain SMS-3-5 / SECEC): hchA, Protein/nucleic acid deglycase HchA (B1LQP2; by sequence model)
- Escherichia coli (strain UTI89 / UPEC): hchA, Protein/nucleic acid deglycase HchA (Q1RAH5; by sequence model)
- Escherichia coli O139:H28 (strain E24377A / ETEC): hchA, Protein/nucleic acid deglycase HchA (A7ZN88; by sequence model)
- Escherichia coli O157:H7: hchA, Protein/nucleic acid deglycase HchA (Q8XB78; by sequence model)
- Escherichia coli O157:H7 (strain EC4115 / EHEC): hchA, Protein/nucleic acid deglycase HchA (B5YSJ3; by sequence model)
- Escherichia coli O17:K52:H18 (strain UMN026 / ExPEC): hchA, Protein/nucleic acid deglycase HchA (B7NBV8; by sequence model)
- Escherichia coli O1:K1 / APEC: hchA, Protein/nucleic acid deglycase HchA (A1ACB2; by sequence model)
- Escherichia coli O45:K1 (strain S88 / ExPEC): hchA, Protein/nucleic acid deglycase HchA (B7MCM0; by sequence model)
- Escherichia coli O6:H1 (strain CFT073 / ATCC 700928 / UPEC): hchA, Protein/nucleic acid deglycase HchA (P59331; by sequence model)
- Escherichia coli O6:K15:H31 (strain 536 / UPEC): hchA, Protein/nucleic acid deglycase HchA (Q0TGM8; by sequence model)
- Escherichia coli O7:K1 (strain IAI39 / ExPEC): hchA, Protein/nucleic acid deglycase HchA (B7NRB5; by sequence model)
- Escherichia coli O8 (strain IAI1): hchA, Protein/nucleic acid deglycase HchA (B7M3A5; by sequence model)
- Escherichia coli O81 (strain ED1a): hchA, Protein/nucleic acid deglycase HchA (B7MWF3; by sequence model)
- Escherichia coli O9:H4 (strain HS): hchA, Protein/nucleic acid deglycase HchA (A8A1G6; by sequence model)
- Gallus gallus (Chicken): PARK7, Protein/nucleic acid deglycase DJ-1 (Q8UW59; by similarity)
- Homo sapiens (Human): PARK7, Parkinson disease protein 7 (Q99497; curator inference; PMID:28596309)
- Mesocricetus auratus (Golden hamster): PARK7, Parkinson disease protein 7 homolog (Q7TQ35; by similarity)
- Mus musculus (Mouse): Park7, Parkinson disease protein 7 homolog (Q99LX0; by similarity)
- Pseudomonas aeruginosa (strain ATCC 15692 / DSM 22644 / CIP 104116 / JCM 14847 / LMG 12228 / 1C / PRS 101 / PAO1): hchA, Protein/nucleic acid deglycase HchA (Q9I4K0; by sequence model)
- Pseudomonas aeruginosa (strain LESB58): hchA, Protein/nucleic acid deglycase HchA (B7UX51; by sequence model)
- Pseudomonas aeruginosa (strain UCBPP-PA14): hchA, Protein/nucleic acid deglycase HchA (Q02IV5; by sequence model)
- Rattus norvegicus (Rat): Park7, Parkinson disease protein 7 homolog (O88767; by similarity)
- Salmonella typhimurium (strain LT2 / SGSC1412 / ATCC 700720): yajL, Protein/nucleic acid deglycase YajL (P55880; by similarity)
- Shigella boydii serotype 18 (strain CDC 3083-94 / BS512): hchA, Protein/nucleic acid deglycase HchA (B2TWL8; by sequence model)
- Shigella flexneri: hchA, Protein/nucleic acid deglycase HchA (P59332; by sequence model)
- Shigella flexneri serotype 5b (strain 8401): hchA, Protein/nucleic acid deglycase HchA (Q0T3G3; by sequence model)
- Shigella sonnei (strain Ss046): hchA, Protein/nucleic acid deglycase HchA (Q3Z0M5; by sequence model)
- Staphylococcus aureus (strain COL): hchA, Protein/nucleic acid deglycase HchA (Q5HIC4; by sequence model)
- Staphylococcus aureus (strain JH1): hchA, Protein/nucleic acid deglycase HchA (A6TZ28; by sequence model)
- Staphylococcus aureus (strain JH9): hchA, Protein/nucleic acid deglycase HchA (A5IQA5; by sequence model)
- Staphylococcus aureus (strain MRSA252): hchA, Protein/nucleic acid deglycase HchA (Q6GJB7; by sequence model)
- Staphylococcus aureus (strain MSSA476): hchA, Protein/nucleic acid deglycase HchA (Q6GBT6; by sequence model)
- Staphylococcus aureus (strain MW2): hchA, Protein/nucleic acid deglycase HchA (Q8NXY2; by sequence model)
- Staphylococcus aureus (strain Mu3 / ATCC 700698): hchA, Protein/nucleic acid deglycase HchA (A7WYY0; by sequence model)
- Staphylococcus aureus (strain Mu50 / ATCC 700699): hchA, Protein/nucleic acid deglycase HchA (P64312; by sequence model)
- Staphylococcus aureus (strain N315): hchA, Protein/nucleic acid deglycase HchA (P64313; by sequence model)
- Staphylococcus aureus (strain NCTC 8325 / PS 47): hchA, Protein/nucleic acid deglycase HchA (Q2G0M7; by sequence model)
- Staphylococcus aureus (strain Newman): hchA, Protein/nucleic acid deglycase HchA (A6QEK3; by sequence model)
- Staphylococcus aureus (strain USA300 / TCH1516): hchA, Protein/nucleic acid deglycase HchA (A8YZP8; by sequence model)
- Staphylococcus aureus (strain USA300): hchA, Protein/nucleic acid deglycase HchA (Q2FJ89; by sequence model)
- Staphylococcus aureus (strain bovine RF122 / ET3-1): hchA, Protein/nucleic acid deglycase HchA (Q2YSB0; by sequence model)

Literature: PMID:23334546, PMID:28596309
